Organism: Bordetella parapertussis (strain 12822 / ATCC BAA-587 / NCTC 13253)

Sub-pathway: L-leucine from 3-methyl-2-oxobutanoate
Step 2 of 4: 3-isopropylmalate dehydratase large subunit, gene leuC (BPP1942), UniProt Q7W931, EC 4.2.1.33
  (2R,3S)-3-isopropylmalate = (2S)-2-isopropylmalate [RHEA:32287]
  Cofactors: [4Fe-4S] cluster
  Evidence for the pathway: by sequence model
Step 2 of 4: 3-isopropylmalate dehydratase small subunit 1, gene leuD1 (BPP1943), UniProt Q7W930, EC 4.2.1.33
  (2R,3S)-3-isopropylmalate = (2S)-2-isopropylmalate [RHEA:32287]
  Evidence for the pathway: by sequence model
Step 2 of 4: 3-isopropylmalate dehydratase small subunit 2, gene leuD2 (BPP2684), UniProt Q7W749, EC 4.2.1.33
  (2R,3S)-3-isopropylmalate = (2S)-2-isopropylmalate [RHEA:32287]
  Evidence for the pathway: by sequence model
Step 3 of 4: 3-isopropylmalate dehydrogenase, gene leuB (BPP1944), UniProt Q7W929, EC 1.1.1.85
  (2R,3S)-3-isopropylmalate + NAD(+) = 4-methyl-2-oxopentanoate + CO2 + NADH [RHEA:32271]
  Cofactors: Mg(2+), Mn(2+)
  Location: Cytoplasm
  Function: Catalyzes the oxidation of 3-carboxy-2-hydroxy-4-methylpentanoate (3-isopropylmalate) to 3-carboxy-4-methyl-2-oxopentanoate. The product decarboxylates to 4-methyl-2 oxopentanoate.
  Evidence for the pathway: by sequence model

Pathway: L-leucine biosynthesis (amino-acid biosynthesis) in Bordetella parapertussis (strain 12822 / ATCC BAA-587 / NCTC 13253).
